# HTCS_Rgu-2 regulon

Organism: Bacteroides ovatus ATCC 8483
Source: RegPrecise 3
Regulator type: Transcription factor
Regulation mode: activator
Size: 27 genes in 8 operons
Method: comparative genomics reconstruction; positions are relative to the first gene's start codon

Regulated operons:
- BT2958. Site: TGAACGAAATTCTA-(6)-TGTACATGATTCTA at -79 (score 8.7). Genes: BT2958 (BACOVA_02777): Putative glycosil hydrolase, GH115 family.
- BT4163-susC_Rgu-3-susC_Rgu-3-BT4166-BT4167-susC_Rgu-4-susD_Rgu-4. Site: TGAATCAGAATACA-(6)-TGTACAGTAATTAA at -235 (score 7.2). Genes: BT4163 (BACOVA_02709): Conserved hypothetical protein; susC_Rgu-3 (BACOVA_02708): TonB-dependent outer membrane transporter of rhamnogalacturonan oligosaccharides; susC_Rgu-3 (BACOVA_02707): Outer membrane polysaccharide binding protein for rhamnogalacturonan oligosaccharides; BT4166 (BACOVA_02706): Conserved hypothetical protein; BT4167 (BACOVA_02705): Conserved hypothetical protein; susC_Rgu-4 (BACOVA_02704): TonB-dependent outer membrane transporter of rhamnogalacturonan oligosaccharides; susD_Rgu-4 (BACOVA_02703): Outer membrane polysaccharide binding protein for rhamnogalacturonan oligosaccharides.
- BT4175-rhiN3-rhaU-HTCS_Rgu-2. Site: TGATGATTTCTACA-(6)-TGTACAATATTCTA at -93 (score 8.3). Genes: BT4175 (BACOVA_04974): Predicted beta-galactosidase, PL11 family; rhiN3 (BACOVA_04975): Rhamnogalacturonyl hydrolase (EC 3.2.1.172); rhaU (BACOVA_04976): L-rhamnose mutarotase; HTCS_Rgu-2 (BACOVA_04977): Rhamnogalacturonan utilization hybrid two-component system, HTH AraC family.
- BT4172. Site: TGAACGAATCGCCA-(6)-TGGATAATATTCTA at -89 (score 8.7). Genes: BT4172 (BACOVA_04967): Conserved hypothetical protein.
- BVU_0180-abnC-BACOVA_04953-pehX5. Site: TGTACAAAACTACA-(6)-TGAAATATTGTCCA at -108 (score 8.7). Genes: BVU_0180 (BACOVA_04951): Predicted arabinosidase, GH42 family; abnC (BACOVA_04952): Arabinan endo-1,5-alpha-L-arabinosidase (EC 3.2.1.99); BACOVA_04953: Hypothetical protein; pehX5 (BACOVA_04954): Polygalacturonase (EC 3.2.1.15).
- BACOVA_05029-HTCS_Rgu-2. Site: TGGAAAAAATGACA-(6)-TGGATAATAATCCT at -113 (score 7). Genes: BACOVA_05029: Hypothetical protein; HTCS_Rgu-2 (BACOVA_05030): Rhamnogalacturonan utilization hybrid two-component system, HTH AraC family.
- rhiN2-rhaH. Site: TGAACGAATTTAAA-(6)-TGCACGGAAATCCA at -115 (score 8.4). Genes: rhiN2 (BACOVA_04973): Rhamnogalacturonyl hydrolase (EC 3.2.1.172); rhaH (BACOVA_04972): Rhamnogalacturonyl hydrolase.
- bguA-rghT-pehX3-BT4147-pehX2-ramA. Sites: TGGACAATATTTCA-(6)-TGTAGTTTTGTACA at -141 (score 8.2); GATACAATATTCTA-(6)-TGTACATCTTTCTA at -83 (score 8.5). Genes: bguA (BACOVA_04950): Beta-glucuronidase (EC 3.2.1.31); rghT (BACOVA_04949): Rhamnogalacturonan acetylesterase (EC 3.1.1.86); pehX3 (BACOVA_04948): Polygalacturonase (EC 3.2.1.15); BT4147 (BACOVA_04947): Conserved hypothetical protein; pehX2 (BACOVA_04946): Predicted endopolygalacturonase; ramA (BACOVA_04945): Predicted alpha-L-rhamnosidase.

Biological process: Rhamnogalacturonides utilization
Regulator family: [Other]
Regulator locus tag: BACOVA_04993, BACOVA_04977, BACOVA_05030
Regulog: HTCS_Rgu-2 - Bacteroidaceae
